The Cyclic Azapeptide Fluoride Carrier (CAFC) Family (TC 2.B.56)

Transporter Classification Database family. Class 2: Electrochemical Potential-driven Transporters; subclass 2.B: Nonribosomally synthesized porters.

The Cyclic Azapeptide Fluoride Carrier(CAFC) Family Zhao et al. 2020 designed and synthesized a cyclic azapeptide (a peptide-based N-amidothiourea) as a transporter for fluoride, through a confined cavity that encapsulates the fluoride ion, together with acyclic control compounds, the analogs 2 and 3. Cyclic receptor 1 exhibits more stable beta-turn structures than the control compounds 2 and 3 and affords a confined cavity containing multiple inner -NH protons that serve as hydrogen bond donors to bind anions. It is noteworthy that the cyclic receptor 1 shows the capacity to selectively transport fluoride across a lipid bilayer on the basis of the osmotic and fluoride ion-selective electrode (ISE) assays, during which an electrogenic anion transport mechanism is operative. No transmembrane transport activity was observed with 2 and 3, despite the fact that 2 and 3 are also able to bind fluoride via the thiourea moieties. These results demonstrate that the encapsulation of an anionic guest within a cyclic host compound is key to enhancing the anion transport activity and selectivity (Zhao et al. 2020).